Caption: (A) Sec14p pathway. Individual roles for PC, DAG, PA, PI-4-P, and PI-4,5-P2 in stimulating yeast Golgi secretory function have been proposed. PC-bound Sec14p down-regulates flux through the DAG-utilizing CDP-choline pathway for PC biosynthesis, whereas PI-bound Sec14p stimulates PI-4-P synthesis. PI-4-P is a precursor for PI-4,5-P2, which is an obligate cofactor for PLD activity. PLD hydrolyzes PC to PA and choline. PA is dephosphorylated to DAG. The execution points for gene products whose inactivation effects bypass Sec14p (i.e., Cki1p, Pct1p, and Sac1p) are shown. How Kes1p antagonizes activity of the Sec14p pathway is unclear. (B) Yeast ARFGAP- and ARFGAP-like proteins. Gcs1p domains are aligned with those of homologous yeast proteins. ARFGAP catalytic (CAT) domains, or domains homologous to them, are in black. The putative PH domains of Gcs1p, Age2p, and Age1p (Sat1p in ) are hatched. Gcs1p residue 228 marks the beginning of the Gcs1p PH domain. Residue 196 marks the beginning of the Age2p PH domain.
Paper: Activity of Specific Lipid-regulated ADP Ribosylation Factor-GTPase–activating Proteins Is Required for Sec14p-dependent Golgi Secretory Function in Yeast. Lora L. Yanagisawa, et al. Mol Biol Cell. 2002 Jul;13(7):2193-2206. PMC117305, F1
Pathway figure: Sec14p pathway
